SynGO synapse annotation of Cdc42
GO-CAM causal activity model. Organism: Mus musculus.
Rationale: Figure 6b: "Fluorescence lifetime images of Cdc42 activity upon paCaMKII activation in clustered (multiple) spines. paCaMKII was sequentially activated in five to eight spines for each neuron by two-photon excitation at 820 nm in indicated spines". Experimental description: From M&M: "Low-density cultures of dissociated embryonic cortical and hippocampal neurons were prepared as described previously23. Briefly, hippocampi or cortices were removed from C57BL/6N mice at embryonic days 18 and treated with papain for 10 min at 37 °C, followed by gentle trituration." From result section: FRET application; "These probes were coexpressed with tdTomato-P2A-paCaMKII in CA1 pyramidal neurons in cultured hippocampal slices and imaged by two-photon FLIM37,48." From M&M: "For construction of the Cdc42 FRET sensor (CMV-ShadowY-CBD-P2A-CloverT154M/F223R-Cdc42), we fused ShadowY (a.a. residues 1-232)50 as an acceptor fluorescent protein to the N-terminus of the activated CBD of Pak3 (a.a. residues 60-113 with two mutations: S74A and F84A)48 via the linker peptide RSRG. Subsequently, Cdc42 fused to CloverT154M/F223R as a donor fluorescent protein via the linker peptide SGLRSRG was fused to the C-terminus of the acceptor protein via the P2A sequence so that the CBD and Cdc42 parts were translated into different polypeptides within the cell."
Gene products: Cdc42

Annotated activities:
1. activity of Cdc42 [cell-based assay, direct assay, over expression analysis: PMID 33531495]
   occurs in: postsynapse (part of glutamatergic synapse (part of hippocampal formation)) [PMID 33531495]